A drug

## Properties
Formula: C6416H9922N1722O2000S50
Exact mass: 144693.3662
Mol weight: 144783.12
Type: Peptide Monoclonal antibody
Sequence: (Heavy chain) EVQLVESGGG LVQPGGSLRL SCAASGFTFS SFGMHWVRQA PGKGLEWVAY ISRGSSTIYY ADTVKGRFTI SRDNAKNSLY LQMNSLRAED TAVYYCARGI TTALDYWGQG TLVTVSSAST KGPSVFPLAP CSRSTSESTA ALGCLVKDYF PEPVTVSWNS GALTSGVHTF PAVLQSSGLY SLSSVVTVPS SNFGTQTYTC NVDHKPSNTK VDKTVERKCC VECPPCPAPP VAGPSVFLFP PKPKDTLMIS RTPEVTCVVV DVSHEDPEVQ FNWYVDGVEV HNAKTKPREE QFNSTFRVVS VLTVVHQDWL NGKEYKCKVS NKGLPAPIEK TISKTKGQPR EPQVYTLPPS REEMTKNQVS LTCLVKGFYP SDIAVEWESN GQPENNYKTT PPMLDSDGSF FLYSKLTVDK SRWQQGNVFS CSVMHEALHN HYTQKSLSLS PGK (Light chain) DVVMTQSPLS LPVTPGEPAS ISCRSSQSIV HSNGNTYLEW YLQKPGQSPQ LLIYKASNRF SGVPDRFSGS GSGTDFTLKI SRVEAEDVGV YYCFQGSRLG PSFGQGTKLE IKRTVAAPSV FIFPPSDEQL KSGTASVVCL LNNFYPREAK VQWKVDNALQ SGNSQESVTE QDSKDSTYSL SSTLTLSKAD YEKHKVYACE VTHQGLSSPV TKSFNRGEC (Disulfide bridge: H22-H96, H131-L219, H144-H200, H219-H'219, H220-H'220, H223-H'223, H226-H'226, H257-H317, H363-H421, H'22-H'96, H'131-L'219, H'144-H'200, H'257-H'317, H'363-H'421, L23-L93, L139-L199, L'23-L'93, L'139-L'199)

## Targets
APP

## Pathways of the targets
Serotonergic synapse (hsa04726)
Alzheimer disease (hsa05010)

The drug described above: Sabirnetug (USAN/INN)
KEGG drug D12873

## Classification
Target-based classification of drugs > Not elsewhere classified > Organismal systems > Nervous system > APP

## Comment
Treatment of Alzheimer's disease

## Cross-references
CAS: 2747959-38-0
PubChem: 497621286
